Organism: Homo sapiens
Source: PhosphoSitePlus regulatory sites

Modified sites with a known effect (13):
- K72 ubiquitylation: IESESERkAFIVELR | domain PK_Tyr_Ser-Thr | function: protein degradation | process: transcription, inhibited | PMID 22406003
- K158 ubiquitylation: ALIHRDLkPPNLLLV | domain PK_Tyr_Ser-Thr | function: molecular association, regulation; enzymatic activity, induced | process: transcription, induced; signaling pathway regulation | protein binding: IKKB (induced); IKKG (induced) | note: regulation of IKKs and NF-kB activation during Dox-induction. | PMID 20038579; 22981905
- T178 acetylation: LKICDFGtACDIQTH | function: phosphorylation | process: signaling pathway regulation | note: induces TAK1-ADAM17 signaling; inhibits phosphorylation of itself at T184/T187 | PMID 36270986
- T178 phosphorylation: LKICDFGtACDIQTH | domain PK_Tyr_Ser-Thr | function: phosphorylation; enzymatic activity, induced | note: facilitates autophosphorylation of T184 and T187 | PMID 18617512; 20538596
- T184 phosphorylation: GTACDIQtHMTNNKG | domain PK_Tyr_Ser-Thr | function: phosphorylation; enzymatic activity, induced | process: signaling pathway regulation | note: induces TAK1-ADAM17 signaling; induces MAPK and NF-kB signaling pathways by inducing phosphorylation of JNK and ERK | PMID 10838074; 18617512; 19223549; 20538596; 31387937; 31511642; 36270986
- T187 phosphorylation: CDIQTHMtNNKGSAA | domain PK_Tyr_Ser-Thr | function: intracellular localization; phosphorylation; enzymatic activity, induced | process: carcinogenesis, induced; cell growth, induced; signaling pathway regulation; transcription, altered | note: induces TAK1-ADAM17 signaling; induces MAPK-JNK and NFkB signaling pathways; induces MAPK and NF-kB signaling pathways by inducing phosphorylation of JNK and ERK | PMID 10838074; 15590691; 17079228; 18299321; 19223549; 19393267; 20538596; 22307082; 31387937; 31511642; 35105963; 36270986
- S192 phosphorylation: HMTNNKGsAAWMAPE | domain PK_Tyr_Ser-Thr | function: phosphorylation; enzymatic activity, induced | PMID 15590691; 20538596
- Y206 phosphorylation: EVFEGSNySEKCDVF | domain PK_Tyr_Ser-Thr | function: ubiquitination; phosphorylation | PMID 32403971
- K209 ubiquitylation: EGSNYSEkCDVFSWG | domain PK_Tyr_Ser-Thr | function: protein stabilization; molecular association, regulation; phosphorylation | process: apoptosis, induced; signaling pathway regulation | protein binding: MEKK3 (induced) | note: induces stabilization of Traf6-MEKK3-TAK1 complex, regulates IL1 -induced NF-kB activation pathway; autophosphorylation of TAK1,  and activation of JNK and p38 | PMID 19843958; 23770285
- T344 phosphorylation: QVPATNDtIKRLESK | function: molecular association, regulation | protein binding: IKKG (induced) | PMID 29511289
- S439 phosphorylation: NGQPRRRsIQDLTVT | function: molecular association, regulation; phosphorylation | protein binding: IKKG (induced) | note: regulates phosphorylation of IKK and JNK | PMID 29511289; 32796023
- T444 phosphorylation: RRSIQDLtVTGTEPG | function: molecular association, regulation | protein binding: IKKG (induced) | PMID 29511289
- T538 phosphorylation: QEYMKVQtEIALLLQ | function: molecular association, regulation | protein binding: IKKG (induced) | PMID 29511289

Protein: MAP3K7 (mitogen-activated protein kinase kinase kinase 7)
Protein type: EC 2.7.11.25; KINASE; Kinase, protein; Protein kinase, Ser/Thr (non-receptor); Protein kinase, TKL
UniProt: O43318
